Translation factor GUF1, mitochondrial (gene GUF1, UniProt Q8N442, HMDBP08444, locus 4p12); also called Elongation factor 4 homolog, GTPase GUF1, Ribosomal back-translocase, EF-4

Organism: Homo sapiens
EC: 3.6.5.-
Location: Cytoplasmic
General function: Involved in GTP binding
Specific function: Promotes mitochondrial protein synthesis. May act as a fidelity factor of the translation reaction, by catalyzing a one-codon backward translocation of tRNAs on improperly translocated ribosomes. Binds to mitochondrial ribosomes in a GTP-dependent manner (By similarity).
Domains: GTP_EFTU (PF00009), GTP_EFTU_D2 (PF03144), EFG_C (PF00679), LepA_C (PF06421)

Associated metabolites:
Guanosine triphosphate; Water; Guanosine diphosphate; Phosphate

Gene Ontology:
Biological process: GTP catabolic process; translation
Cellular component: mitochondrial inner membrane
Function: purine nucleotide binding; gtpase activity; gtp binding; guanyl ribonucleotide binding; guanyl nucleotide binding; nucleoside-triphosphatase activity; pyrophosphatase activity; hydrolase activity, acting on acid anhydrides, in phosphorus-containing anhydrides; hydrolase activity, acting on acid anhydrides; hydrolase activity; catalytic activity; nucleotide binding; binding
Molecular function: GTPase activity; GTP binding

References:
PMID 14702039, PMID 15489334, PMID 17203973